# PTPN5
Type: protein
Organism: Homo sapiens
Identifier: P54829
Protein name: Tyrosine-protein phosphatase non-receptor type 5

Targets:
- PTPN5 up-regulates MAPK14 by binding. PMID 23932588
- PTPN5 up-regulates the activity of BAK1 by dephosphorylation at Tyr108. PMID 20959805
- PTPN5 up-regulates the activity of MOB1B by dephosphorylation at Tyr26. PMID 28675297
- PTPN5 down-regulates FYN by dephosphorylation at Tyr420. PMID 11983687
- PTPN5 down-regulates the activity of GRIA2 by dephosphorylation. PMID 21883219
- PTPN5 down-regulates the activity of GRIN2A by dephosphorylation. PMID 27857196
- PTPN5 down-regulates the activity of GRIN2B by dephosphorylation at Tyr1474. PMID 19625523, PMID 20427654